Reaction class: Z-Z:*-C1a:C1b+C1b-C1b+C1b
KEGG reaction class RC01244 (atom-type changes at the reaction centre, the different atoms and the matched atoms)

Substrate-product pairs
Se-Adenosylselenomethionine / Se-Adenosyl-L-selenohomocysteine

Reactions
R + Se-Adenosylselenomethionine <=> CH3-R + Se-Adenosyl-L-selenohomocysteine (R04939)
